transcription factor Sp5
KEGG ortholog K09195
Symbol: SP5

Functional classification:
* KEGG Orthology (KO) > Brite Hierarchies > Protein families: genetic information processing > Transcription factors
* Transcription factors > Eukaryotic type > Zinc finger > Cys2His2 SP/KLF family and related proteins

Genes in model organisms:
* Homo sapiens (human): SP5
* Mus musculus (house mouse): Sp5
* Rattus norvegicus (rat): Sp5
* Danio rerio (zebrafish): sp5l, sp5a, sp5b

References:
* Suske G et al. Mammalian SP/KLF transcription factors: bring in the family. Genomics 85:551-6 (2005) PMID:15820306
* Bouwman P and Philipsen S. Regulation of the activity of Sp1-related transcription factors. Mol Cell Endocrinol 195:27-38 (2002) PMID:12354670
* Safe S and Abdelrahim M. Sp transcription factor family and its role in cancer. Eur J Cancer 41:2438-48 (2005) PMID:16209919
